Organism: Homo sapiens

Regulation collected from pathway and interaction resources:
Signalling regulators without a cited paper, each activates [this gene product]: PIK3CB [Cui2007, Wang]
hsa-miR-1-3p targets the mRNA of [this gene product] [miRecords; PMID 15685193]
Binding partners, no direction known: MTMR2 [HINT, IntAct; PMID 12847286, 27880917, 35271311]

Intercellular roles and location: intracellular

Target: MTMR12
Identifier: Q9C0I1
Protein name: Myotubularin-related protein 12